A KEGG ortholog group

Pathways:
B cell receptor signaling pathway (map04662)

Name of this ortholog: B-cell scaffold protein with ankyrin repeats
KEGG ortholog K26239
Symbol: BANK1

Genes in model organisms:
Homo sapiens (human): BANK1
Mus musculus (house mouse): Bank1
Rattus norvegicus (rat): Bank1

References:
Yokoyama K et al. BANK regulates BCR-induced calcium mobilization by promoting tyrosine phosphorylation of IP(3) receptor. EMBO J 21:83-92 (2002) PMID:11782428
